Pathway figure: Idelalisib —targeting PI3KD in patients with B cell malignancies
Paper: Idelalisib —targeting PI3Kδ in patients with B cell malignancies. Jan A. Burger, et al. Nat Rev Clin Oncol. ;11(4):184-186. PMC4536758, F1
Text mining of the figure suggests these Homo sapiens genes: CCL3, CCL4, SYK, CXCR4, CXCR5, BCR, CXCL12, CXCL13

Caption: CLL cells and indolent non-Hodgkin’s lymphoma (iNHL) cells express B cell receptors (BCR) that are activated in the lymphoid tissues, leading to downstream signaling. PI3Kδ activation is a critical component of this signaling pathway, promoting survival and proliferation of the malignant cells (left). PI3Kδ activation also induces secretion of chemokines (CCL3, CCL4) by the malignant B cells, which in turn attract accessory cells, such as T cells, to the tissue microenvironment. These activation events are turned off by PI3Kδ blockade with idelalisib. In addition, idelalisib also interferes with tissue homing and retention mechanism (right hand side). Tissue stromal cells, such as monocyte-derived nurselike cells (NLC) and lymphoma-associated macrophages (LAM) secrete chemokines (CXCL12, CXCL13) which cause homing and tissue retention of CLL and iNHL cells. Blockade of chemokine receptor (CXCR4, CXCR5) signaling by idelalisib explains the re-distribution of tissue-resident CLL cells into the peripheral blood during idelalisib therapy.
